EC 2.7.1.49: hydroxymethylpyrimidine kinase (BRENDA) (part 2 of 2)
Reaction: ATP + 4-Amino-5-hydroxymethyl-2-methylpyrimidine = ADP + 4-amino-5-phosphonooxymethyl-2-methylpyrimidine

pH optimum:
- 5.6 (substrate pyridoxine); Escherichia coli [Mizote 1989]
- 6 (substrate 2-methyl-4-amino-5-hydroxymethylpyrimidine); Escherichia coli [Mizote 1989]
- 7 (assay at); Salmonella enterica subsp. enterica serovar Typhimurium, Thermus thermophilus [Cea 2020]
- 7.5 (assay at); Saccharomyces cerevisiae, Escherichia coli [Kawasaki 2005, Onozuka 2008, Thamm 2017]
- 8 (assay at); Saccharomyces cerevisiae, Bacillus subtilis [Haas 2005, Park 2004]

pH range:
- 5-6 (about half-maximal activity at pH 5.0 and pH 6.0, pyridoxine as substrate); Escherichia coli [Mizote 1989]
- 5.5-6.5 (about half-maximal activity at pH 5.5 and pH 6.5, 2-methyl-4-amino-5-hydroxymethylpyrimidine as substrate); Escherichia coli [Mizote 1989]

Temperature optimum:
- 25 °C (assay at); Salmonella enterica subsp. enterica serovar Typhimurium, Thermus thermophilus [Cea 2020]
- 32 °C (assay at); Saccharomyces cerevisiae [Haas 2005]
- 37 °C (assay at); Saccharomyces cerevisiae, Bacillus subtilis [Kawasaki 2005, Park 2004, Onozuka 2008]

pI:
- 8.51 (calculated from amino acid sequence); Zea mays [Rapala-Kozik 2007]

Thermal stability:
- 50.1 °C (Tm-value); Salmonella enterica subsp. enterica serovar Typhimurium [Cea 2020]
- 50.1 °C (average Tm observerd for TtHMPPK is 50.1°C); Salmonella enterica subsp. enterica serovar Typhimurium [Cea 2020]
- 55 °C (stable to heating for 10 min); Saccharomyces cerevisiae [Lewin 1961]
- 83.1 °C (Tm-value); Thermus thermophilus [Cea 2020]
- 83.1 °C (average Tm observerd for TtHMPPK is 83.1°C); Thermus thermophilus [Cea 2020]

Stability:
- protected from inactivation by cysteine; Saccharomyces cerevisiae [Lewin 1961]

Storage:
- -70°C, stored in 10% glycerol, loses half of its activity after 1 month; Escherichia coli [Reddick 1998]
- -80°C, 25 mM Tris-HCl (pH 8.0) and 100 mM arginine, 20% glycerol, stable for months; Salmonella enterica subsp. enterica serovar Typhimurium [Cea 2020]
- -80°C, in the presence of 25 mM Tris-HCl, pH 8.0, and 100 mM arginine the protein remains stable for hours. The addition of 20% glycerol maintains the protein stable for months. Purified StHMPPK is highly unstable at room temperature, with a strong trend to aggregate formation.; Salmonella enterica subsp. enterica serovar Typhimurium [Cea 2020]
- -80°C, the addition of 20% glycerol maintains the protein stable for months, for purified TtHMPPK, optimal storage conditions include 25 mM Tris-HCl, pH 8.0, and 300 mM NaCl; Thermus thermophilus [Cea 2020]

Crystal structure:
- native protein and in complex with its substrates to 1.4-1.85 A resolution. The protein shows a typical ribokinase fold with a central large beta-sheet consisting of nine strands, flanked by three and five structurally conserved alpha-helices; Staphylococcus aureus [Nodwell 2014]
- to 2.7 A resolution. Enzyme is composed of a ThiD-like N-terminal domain that catalyzes the phosphorylation of 4-amino-5-hydroxymethyl-2-methylpyrimidine and a TenA-like C-terminal domain with thiaminase activity. The structure reveals an overall dimeric organization in which N-terminal domains and C-terminal domains form ThiD-like and TenA-like local dimers. A relatively flexible linker region composed of a loop and a short helix joins the two domains. This linker region and a flexible N-terminal extension occupy the interface between the ThiD-like and TenA-like dimers. The N-terminal extension is composed of a single beta-strand that packs against and extends the length of the internal beta-sheet of the ThiD-like domain and a short alpha-helix; Saccharomyces cerevisiae [French 2011]

Cloning:
- cDNA clone pBTH1 encoding bifunctional hydroxymethylpyrimidine kinase/thiamin-phosphate pyrophosphorylase established in Escherichia coli DH5alpha, expressed in Escherichia coli NI500 and Salmonella typhimurium DM456 by functional complementation; Brassica napus [Kim 1998]
- coexpression of and functional complementation by His-tagged soluble Thi20p or Thi21p isozymes with a thiamin synthetase in an Escherichia coli strain SN372L-3-9-10 deficient in thiamin biosynthesis; Saccharomyces cerevisiae [Kawasaki 2005]
- Escherichia coli BL21(DE3) (pLysS) transformed with pTRD63 carrying ORF2, single gene thiD/J encodes 2 distinct enzyme activities, HMP kinase and HMP-P kinase, functional complemetation of Escherichia coli NI500, overexpression of ThiD; Escherichia coli [Mizote 1999]
- expressed in Escherichia coli; Zea mays [Rapala-Kozik 2007]
- expressed in Escherichia coli strain BLR (DE3); Plasmodium falciparum [Wrenger 2006]
- expression in Escherichia coli; Saccharomyces cerevisiae [Haas 2005]
- gene annotated ThiD, instead of YjbV, subcloning in Escherichia coli strain DH5alpha, overexpression of His-tagged enzyme in Escherichia coli strain BL21(DE3); Bacillus subtilis [Park 2004]
- gene thiD, phylogenetic tree, recombinant expression of His-tagged enzyme in Escherichia coli strain BL21(DE3); Salmonella enterica subsp. enterica serovar Typhimurium, Thermus thermophilus [Cea 2020]
- overexpression in Escherichia coli; Saccharomyces cerevisiae [Onozuka 2008]
- pET overexpression system; Escherichia coli [Reddick 1998]
- single-copy gene in BAC clone T23L3; Arabidopsis thaliana [Kim 1998]

Purification:
- partial; Saccharomyces cerevisiae [Onozuka 2008]
- partially; Saccharomyces cerevisiae [Lewin 1961]
- recombinant enzyme; Escherichia coli [Mizote 1999]
- recombinant His-tagged enzyme from Escherichia coli strain BL21(DE3) by nickel affinity chromatography; Bacillus subtilis [Park 2004]
- recombinant His-tagged enzyme from Escherichia coli strain BL21(DE3) by nickel affinity chromatography and dialysis; Salmonella enterica subsp. enterica serovar Typhimurium, Thermus thermophilus [Cea 2020]
- recombinant His-tagged isozymes Thi20p or Thi21p from Escherichia coli; Saccharomyces cerevisiae [Kawasaki 2005]
- Superdex 200 HR 10/50 gel filtration; Zea mays [Rapala-Kozik 2007]

Application:
- synthesis (useful reagent for the preparation of intermediates on the thiamin biosynthetic pathway); Escherichia coli [Reddick 1998]

Names used:
- see also EC 2.7.4.7; Salmonella enterica subsp. enterica serovar Typhimurium, Thermus thermophilus, Escherichia coli, Haloferax volcanii [Cea 2020, Thamm 2017, Hwang 2017]
- the enzyme is probably identical with EC 2.7.4.7, 4-amino-5-hydroxymethyl-2-methylpyrimidine monophosphate kinase, or HMP-P kinase; Saccharomyces cerevisiae [Kawasaki 2005]
- 4-amino-5-hydroxymethyl-2-methyl pyrimidine kinase; Rhizobium leguminosarum [Karunakaran 2006]
- 4-amino-5-hydroxymethyl-2-methylpyrimidine (phosphate) kinase; Zea mays [Rapala-Kozik 2007]
- 4-amino-5-hydroxymethyl-2-methylpyrimidine kinase; Saccharomyces cerevisiae, Bacillus subtilis, Plasmodium falciparum [Kawasaki 2005, Park 2004, Wrenger 2006]
- 4-amino-5-hydroxymethyl-2-methylpyrimidine pyrophosphate kinase; Bacillus subtilis [Park 2004]
- EC 2.7.1.14 (hydroxymethylpyrimidine kinase); Escherichia coli [Mizote 1989]
- EC 2.7.1.35 (pyridoxal kinase); Escherichia coli [Mizote 1989]
- HMP kinase; Saccharomyces cerevisiae, Zea mays, Plasmodium falciparum, Rhizobium leguminosarum, Salmonella enterica subsp. enterica serovar Typhimurium, Thermus thermophilus, Escherichia coli [Kawasaki 2005, Rapala-Kozik 2007, Wrenger 2006, Karunakaran 2006, Cea 2020, Thamm 2017]
- HMP-P kinase; Haloferax volcanii [Hwang 2017]
- HMP/HMP phosphate kinase; Haloferax volcanii [Hwang 2017]
- HMP/HMP-P kinase; Plasmodium falciparum [Wrenger 2006]
- HMPK; Salmonella enterica subsp. enterica serovar Typhimurium, Thermus thermophilus [Cea 2020]
- HMPPK; Salmonella enterica subsp. enterica serovar Typhimurium, Thermus thermophilus [Cea 2020]
- HVO_2666 (locus name); Haloferax volcanii [Hwang 2017]
- hydroxymethylpyrimidine phosphate kinase; Salmonella enterica subsp. enterica serovar Typhimurium, Thermus thermophilus, Escherichia coli [Cea 2020, Thamm 2017]
- pyridoxal kinase; Escherichia coli [Mizote 1989]
- SAV0580; Staphylococcus aureus [Nodwell 2014]
- StHMPPK; Salmonella enterica subsp. enterica serovar Typhimurium [Cea 2020]
- Thi20; Saccharomyces cerevisiae [Haas 2005, French 2011]
- Thi20p; Saccharomyces cerevisiae [Onozuka 2008]
- THI3 (the enzyme shows two essentially different enzymatic activities of 4-amino-5-hydroxymethyl-2-methylpyrimidne (phosphate) kinase and thiamine monophosphate synthase); Zea mays [Rapala-Kozik 2007]
- ThiD; Bacillus subtilis, Plasmodium falciparum, Rhizobium leguminosarum, Salmonella enterica subsp. enterica serovar Typhimurium, Thermus thermophilus, Escherichia coli, Haloferax volcanii [Park 2004, Wrenger 2006, Karunakaran 2006, Castro-Fernandez 2014, Cea 2020, Thamm 2017, Hwang 2017]
- TTHA0680 (locus name); Thermus thermophilus [Cea 2020]
- TtHMPPK; Thermus thermophilus [Cea 2020]

IC50 (mM):
- 0.014 pH not specified in the publication, temperature not specified in the publication Staphylococcus aureus (6R)-6-[(2E)-6-(4-ethynylphenyl)-4-oxohex-2-en-1-yl]-5,6-dihydro-2H-pyran-2-one 0.025 pH not specified in the publication, temperature not specified in the publication Staphylococcus aureus (6R)-6-[(2E)-4-oxo-6-phenylhex-2-en-1-yl]-5,6-dihydro-2H-pyran-2-one 0.032 pH not specified in the publication, temperature not specified in the publication Staphylococcus aureus (6S)-6-[(2E)-6-(4-ethynylphenyl)-4-oxohex-2-en-1-yl]tetrahydro-2H-pyran-2-one; Staphylococcus aureus [Nodwell 2012]

References:
[Kim 1998] Kim, Y.S.; Nosaka, K.; Downs, D.M.; Kwak, J.M.; Park, D.; Chung, I.K.; Nam, H.G. A Brassica cDNA clone encoding a bifunctional hydroxymethylpyrimidine kinase/thiamin-phosphate pyrophosphorylase involved in thiamin biosynthesis (1998), Plant Mol. Biol., 37, 955-966.
[Lewin 1961] Lewin, L.M.; Brown, G.M. The biosynthesis of thiamine. III. Mechanism of enzymatic formation of the pyrophosphate ester of 2-methyl-4-amino-5-hydroxymethylpyrimidine (1961), J. Biol. Chem., 236, 2768-2771.
[Mizote 1989] Mizote, T.; Nakayama, H. Purification and properties of hydroxymethylpyrimidine kinase from Escherichia coli (1989), Biochim. Biophys. Acta, 991, 109-113.
[Reddick 1998] Reddick, J.J.; Kinsland, C.; Nicewonger, R.; Christian, T.; Downs, D.M.; Winkler, M.E.; Begley, T.P. Overexpression, purification and characterization of two pyrimidine kinases involved in the biosynthesis of thiamin: 4-amino-5-hydroxymethyl-2-methylpyrimidine kinase and 4-amino-5-hydroxymethyl-2-methylpyrimidine phosphate kinase (1998), Tetrahedron, 54, 15983-15991.
[Mizote 1999] Mizote, T.; Tsuda, M.; Smith, D.D.; Nakayama, H.; Nakazawa, T. Cloning and characterization of the thiD/J gene of Escherichia coli encoding a thiamin-synthesizing bifunctional enzyme, hydroxymethylpyrimidine kinase/phosphomethylpyrimidine kinase (1999), Microbiology, 145, 495-501.
[Haas 2005] Haas, A.L.; Laun, N.P.; Begley, T.P. Thi20, a remarkable enzyme from Saccharomyces cerevisiae with dual thiamin biosynthetic and degradation activities (2005), Bioorg. Chem., 33, 338-344.
[Kawasaki 2005] Kawasaki, Y.; Onozuka, M.; Mizote, T.; Nosaka, K. Biosynthesis of hydroxymethylpyrimidine pyrophosphate in Saccharomyces cerevisiae (2005), Curr. Genet., 47, 156-162.
[Park 2004] Park, J.H.; Burns, K.; Kinsland, C.; Begley, T.P. Characterization of two kinases involved in thiamine pyrophosphate and pyridoxal phosphate biosynthesis in Bacillus subtilis: 4-amino-5-hydroxymethyl-2methylpyrimidine kinase and pyridoxal kinase (2004), J. Bacteriol., 186, 1571-1573.
[Rapala-Kozik 2007] Rapala-Kozik, M.; Olczak, M.; Ostrowska, K.; Starosta, A.; Kozik, A. Molecular characterization of thi3 gene involved in thiamine biosynthesis in Zea mays: cDNA sequence and enzymatic and structural properties of recombinant bifunctional protein with 4-amino-5-hydroxymethyl-2-methylpyrimidine (phosphate) kinase and thiamin (2007), Biochem. J., 408, 149-159.
[Wrenger 2006] Wrenger, C.; Eschbach, M.L.; Mueller, I.B.; Laun, N.P.; Begley, T.P.; Walter, R.D. Vitamin B1 de novo synthesis in the human malaria parasite Plasmodium falciparum depends on external provision of 4-amino-5-hydroxymethyl-2-methylpyrimidine (2006), Biol. Chem., 387, 41-51.
[Karunakaran 2006] Karunakaran, R.; Ebert, K.; Harvey, S.; Leonard, M.E.; Ramachandran, V.; Poole, P.S. Thiamine is synthesized by a salvage pathway in Rhizobium leguminosarum bv. viciae strain 3841 (2006), J. Bacteriol., 188, 6661-6668.
[Onozuka 2008] Onozuka, M.; Konno, H.; Kawasaki, Y.; Akaji, K.; Nosaka, K. Involvement of thiaminase II encoded by the THI20 gene in thiamin salvage of Saccharomyces cerevisiae (2008), FEMS Yeast Res., 8, 266-275.
[French 2011] French, J.B.; Begley, T.P.; Ealick, S.E. Structure of trifunctional THI20 from yeast (2011), Acta Crystallogr. Sect. D, 67, 784-791.
[Nodwell 2012] Nodwell, M.B.; Menz, H.; Kirsch, S.F.; Sieber, S.A. Rugulactone and its analogues exert antibacterial effects through multiple mechanisms including inhibition of thiamine biosynthesis (2012), ChemBioChem, 13, 1439-1446.
[Castro-Fernandez 2014] Castro-Fernandez, V.; Bravo-Moraga, F.; Ramirez-Sarmiento, C.A.; Guixe, V.; FEBS Lett. 588, 3068-3073 (2014) Emergence of pyridoxal phosphorylation through a promiscuous ancestor during the evolution of hydroxymethyl pyrimidine kinases
[Nodwell 2014] Nodwell, M.B.; Koch, M.F.; Alte, F.; Schneider, S.; Sieber, S.A. A subfamily of bacterial ribokinases utilizes a hemithioacetal for pyridoxal phosphate salvage (2014), J. Am. Chem. Soc., 136, 4992-4999.
[Cea 2020] Cea, P.A.; Araya, G.; Vallejos, G.; Recabarren, R.; Alzate-Morales, J.; Babul, J.; Guixe, V.; Castro-Fernandez, V. Characterization of hydroxymethylpyrimidine phosphate kinase from mesophilic and thermophilic bacteria and structural insights into their differential thermal stability (2020), Arch. Biochem. Biophys., 688, 108389 .
[Thamm 2017] Thamm, A.M.; Li, G.; Taja-Moreno, M.; Gerdes, S.Y.; de Crecy-Lagard, V.; Bruner, S.D.; Hanson, A.D. A strictly monofunctional bacterial hydroxymethylpyrimidine phosphate kinase precludes damaging errors in thiamin biosynthesis (2017), Biochem. J., 474, 2887-2895 .
[Hwang 2017] Hwang, S.; Cordova, B.; Abdo, M.; Pfeiffer, F.; Maupin-Furlow, J. ThiN as a versatile domain of transcriptional repressors and catalytic enzymes of thiamine biosynthesis (2017), J. Bacteriol., 199, e00810-16 .